RHEA:42084: 9-cis-retinal + NAD(+) + H2O = 9-cis-retinoate + NADH + 2 H(+)

Left side:
- 9-cis-retinal: CHEBI:78273; formula C20H28O, charge 0; SMILES CC1=C(/C=C/C(C)=C\C=C\C(C)=C\C=O)C(C)(C)CCC1
- NAD(+) [NAD(1−)]: CHEBI:57540; formula C21H26N7O14P2, charge -1; SMILES NC(=O)c1ccc[n+]([C@@H]2O[C@H](COP(=O)([O-])OP(=O)([O-])OC[C@H]3O[C@@H](n4cnc5c(N)ncnc54)[C@H](O)[C@@H]3O)[C@@H](O)[C@H]2O)c1
- H2O [water]: CHEBI:15377; formula H2O, charge 0; SMILES O
Right side:
- 9-cis-retinoate: CHEBI:78630; formula C20H27O2, charge -1; SMILES CC1=C(/C=C/C(C)=C\C=C\C(C)=C\C(=O)[O-])C(C)(C)CCC1
- NADH [NADH(2−)]: CHEBI:57945; formula C21H27N7O14P2, charge -2; SMILES NC(=O)C1=CN([C@@H]2O[C@H](COP(=O)([O-])OP(=O)([O-])OC[C@H]3O[C@@H](n4cnc5c(N)ncnc54)[C@H](O)[C@@H]3O)[C@@H](O)[C@H]2O)C=CC1
- 2 x H(+) [hydron]: CHEBI:15378; formula H, charge 1; SMILES [H+]
Reaction SMILES (left to right): CC1=C(/C=C/C(C)=C\C=C\C(C)=C\C=O)C(C)(C)CCC1.NC(=O)C1=CC=C[N+]([C@@H]2O[C@H](COP(=O)([O-])OP(=O)([O-])OC[C@H]3O[C@@H](N4C=NC5=C4N=CN=C5N)[C@H](O)[C@@H]3O)[C@@H](O)[C@H]2O)=C1.[H]O[H]>>CC1=C(/C=C/C(C)=C\C=C\C(C)=C\C(=O)[O-])C(C)(C)CCC1.NC(=O)C1=CN([C@@H]2O[C@H](COP(=O)([O-])OP(=O)([O-])OC[C@H]3O[C@@H](N4C=NC5=C4N=CN=C5N)[C@H](O)[C@@H]3O)[C@@H](O)[C@H]2O)C=CC1.[H+].[H+]
Status: approved, chemically balanced.
Gene Ontology function: GO:0001758 retinal dehydrogenase (NAD+) activity
Cross-references: Reactome R-HSA-5696101.2; MetaCyc RXN-21047; KEGG R08385
Specific form of: retinal + NAD(+) + H2O = retinoate + NADH + 2 H(+) (RHEA:16177)

Enzymes curated in Swiss-Prot (10 proteins, 10 organisms):
- Macaca fascicularis (Crab-eating macaque) (Cynomolgus monkey): ALDH1A1, Aldehyde dehydrogenase 1A1 (Q8HYE4; physiological direction left-to-right; experimental; PMID:12576512)
- Rattus norvegicus (Rat): Aldh1a1, Aldehyde dehydrogenase 1A1 (P51647; physiological direction left-to-right; experimental; PMID:7832787)
- Bos taurus (Bovine): ALDH1A1, Aldehyde dehydrogenase 1A1 (P48644; physiological direction left-to-right; by similarity)
- Equus caballus (Horse): ALDH1A1, Aldehyde dehydrogenase 1A1 (P15437; physiological direction left-to-right; by similarity)
- Gallus gallus (Chicken): ALDH1A1, Aldehyde dehydrogenase 1A1 (P27463; physiological direction left-to-right; by similarity)
- Homo sapiens (Human): ALDH1A1, Aldehyde dehydrogenase 1A1 (P00352; physiological direction left-to-right; by similarity)
- Mesocricetus auratus (Golden hamster): ALDH1A1, Aldehyde dehydrogenase 1A1 (P86886; physiological direction left-to-right; by similarity)
- Mus musculus (Mouse): Aldh1a1, Aldehyde dehydrogenase 1A1 (P24549; physiological direction left-to-right; curator inference; PMID:12851412)
- Oryctolagus cuniculus (Rabbit): ALDH1A1, Aldehyde dehydrogenase 1A1 (Q8MI17; physiological direction left-to-right; by similarity)
- Ovis aries (Sheep): ALDH1A1, Aldehyde dehydrogenase 1A1 (P51977; physiological direction left-to-right; by similarity)

Literature: PMID:11007799, PMID:12576512, PMID:7832787
